MNXR150942: cembrene C synthase

Reaction: diphosphate (MNXM11) + cembrene C (MNXM728815) = (2E,6E,10E)-geranylgeranyl diphosphate (MNXM728266)
Mass and charge balanced.
Compounds:
- diphosphate (MNXM11; chebi:33019), HO7P2, charge -3, SMILES [H]OP(=O)([O-])OP(=O)([O-])[O-]
- cembrene C (MNXM728815; metacycM:CPD-16928), C20H32, charge 0, SMILES CC(C)=C1C/C=C(\C)CC/C=C(/C)CC/C=C(/C)CC1
- (2E,6E,10E)-geranylgeranyl diphosphate (MNXM728266; chebi:58756), C20H33O7P2, charge -3, SMILES CC(C)=CCC/C(C)=C/CC/C(C)=C/CC/C(C)=C/COP(=O)([O-])OP(=O)([O-])[O-]
EC numbers: 4.2.3.148 (cembrene C synthase)

The same reaction in each source database:
- MetaCyc RXN-15705: geranylgeranyl diphosphate => cembrene C + diphosphate
- ModelSEED rxn45676: Geranylgeranyl diphosphate = PPi + H+ + (1E,5E,9E)-1,5,9-trimethyl-12-(propan-2-ylidene)cyclotetradeca-1,5,9-triene
